Pathway figure: Apoptotic pathways activated in HIV-infected CD4+ T helper cells encompass both the extrinsic (death receptor–mediated) and intrinsic (mitochondria-dependent) mechanisms
Paper: HIV-Induced Apoptosis: Host Defense and Viral Strategy. David Chisompola, et al. Biology (Basel). 2025 Dec;14(12). PMC12730610, F1
Text mining of the figure suggests these Homo sapiens genes: TNF, CD4, FAS, CXCR4, CCR5, BAX, BID, FADD, TRADD

Caption: Apoptotic pathways activated in HIV-infected CD4+ T helper cells encompass both the extrinsic (death receptor–mediated) and intrinsic (mitochondria-dependent) mechanisms. Key viral proteins driving apoptosis include the Evn gp120 subunit, the Nef, Tat, and Vpr. The Evn gp120 subunit protein binds to the CD4 receptor and engages either the CCR5 or CXCR4 chemokine coreceptors to facilitate viral entry. Beyond entry, this interaction induces FasL expression on the T-cell surface, thereby activating the extrinsic apoptotic pathway. The soluble extracellular Nef protein also interacts with the CXCR4 receptor to amplify apoptotic signaling. Additionally, Evn gp120 subunit interaction with CCR5/CXCR4 upregulates Fas and FasL expression while downregulating anti-apoptotic Bcl-2 family proteins, tipping the balance toward cell death. Simultaneously, the Tat protein reinforces Fas/FasL signaling and activates caspase-8, accelerating apoptotic cascade propagation. Intracellular Tat, Nef, and Vpr disrupt mitochondrial integrity by inhibiting Bcl-2 family members, promoting cytochrome c release, apoptosome assembly, and downstream caspase activation. Moreover, Vpr induces G2 cell-cycle arrest, further impairing T-cell survival. Caspases 3/7, together with kinases p38 MAPK and JNK, act on the nucleus, causing DNA fragmentation. CCR5, C–C chemokine receptor type 5; CXCR4, C–X–C chemokine receptor type 4; FasL, Fas ligand; Bcl-2, B-cell lymphoma 2; Vpr, viral protein R; Tat, transactivator of transcription; Nef, negative regulatory factor; MAPK, mitogen-activated protein kinase; JNK, c-Jun N-terminal kinase; G2, gap 2 phase of the cell cycle
